Pathway figure: The “Warburg effect” in activated immune cells
Paper: The Glyoxalase System and Methylglyoxal-Derived Carbonyl Stress in Sepsis: Glycotoxic Aspects of Sepsis Pathophysiology. Thomas Schmoch, et al. Int J Mol Sci. 2017 Mar;18(3):657. PMC5372669, F1
Possible Homo sapiens genes, matched automatically to the figure's text: IL18, HIF1A, ARNT

Caption: The “Warburg effect” in activated immune cells. Visualization of the interaction of glycolysis and the tricarboxylic acid cycle (TCA) pathway in naive (left side) and activated (right side) immune cells. While energy production relies on the TCA in native immune cells (solid arrows highlighted in blue) and Glycolysis is of minor importance (dashed arrows left side), the TCA is blocked on two breaking points in activated immune cells, which results in citrate and succinate accumulation. As a result, energy production in activated immune cells relies on Glycolysis (solid arrows highlighted in orange) while the TCA is of minor importance (dashed arrows). Upward arrows symbolize increased levels. Abbreviations: Pyr = Pyruvate, NADH = Nicotinamide adenine dinucleotide (NAD+ in its oxidated form), GDP/GTP = Guanosine diphosphate/Guanosine triphosphate, HIF1α = Hypoxia-inducible factor 1-α, IL-1β = Interleukin 1 β, NO = nitric oxide.
